Text mining of the figure suggests these Homo sapiens genes: TLR4, RIPK3, NOX4, SH3YL1, MLKL, BAX, NLRP3, IL1B, GSDMD

Caption: Cellular signaling in regulating programmed cell death of TECs. Under the stimulation of DAMPs/PAMPs, TLR4 is activated and initiates the downstream NOX4 signal. The enhanced connection between SH3YL1 and the anchoring protein P22phox of NOX4, stabilizes and activate NOX4, leading to the production of ROS and further mitochondrial injury. Furthermore, RIPK3 can also directly bind and stabilize NOX4 and bring it to mitochondria, causing mitochondria dysfunction. On the other hand, ROS and activated TNFR are the main inducements of necroptosis. In an oxygen-deficient environment, mitochondria dysfunction can lead to the production of ROS, which activates p53 and causes apoptosis. On the contrary, p53 further activates the formation of Bax dimers which are translocated to the outer membrane of mitochondria leading to the release of mitochondrial cyto C and other potential proinflammatory substances including membrane lipids, ATP, and oxidized form of mtDNA. The substance leaked from mitochondria, triggered the assembly and activation of the NLRP3 inflammasome, causing cell pyroptosis. Besides, NLRP3 can also be activated by the PAMPs entered through endocytosis. NLRP3 captured adaption protein ASC and further activated caspase-1 that led to maturation of inflammatory factors IL-18 and IL-1β and the cleavage of GSDMD. Moreover, TLR4 can activate the NF-κB signaling pathway which transcriptionally regulates the production of TNF-α, IL-1β, IL-18, and NLRP3. Caspase-11 in mice and its homologs in humans (caspase-4/5) can be directly activated by PAMPs, independent of NLRP3 activation. Finally, the cleaved GSDMD by caspase-1 formed the structure of membrane pores, leading to the release of pro-inflammatory cytokines, damage associated molecular patterns (DAMPs) and other cellular contents. After releasing to the extracellular environment, DAMPs and pro-inflammatory cytokines further aggravated the necroptosis and pyroptosis, in cycles.
Paper: The Programmed Cell Death of Macrophages, Endothelial Cells, and Tubular Epithelial Cells in Sepsis-AKI. Chao Li, et al. Front Med (Lausanne). 2021;8:796724. PMC8674574, F2
Pathway figure: Programmed Cell Death of Macrophages, Endothelial Cells, and Tubular Epithelial Cells in Sepsis-AKI
